CEBPA (Homo sapiens): relations recorded in Comparative Toxicogenomics Database
Gene-to-gene relations here were derived automatically, often by joining two papers through a shared chemical. They need not mean that one gene acts on the other.

CEBPA controls expression of ADD3 [PMID 32623605]; ALDH1A2 [PMID 32623605]; ATF3 [PMID 32623605]; ATG7 [PMID 29078374]; BCL2 [PMID 32623605]; BCL2L11 [PMID 32623605]; CALR [PMID 32623605]; CFD [PMID 32623605]; CNTN1 [PMID 32623605]; CYP19A1 [PMID 32623605]; EDN1 [PMID 24376792]; FASN [PMID 30776459]; GRK4 [PMID 32623605]; HMGCR [PMID 23063590]; HMOX1 [PMID 32623605]; ITGA5 [PMID 32623605]; LCN2 [PMID 32623605]; MIR223; MT2A [PMID 15389791, 17363595]; NRN1 [PMID 32623605]; PCK1 [PMID 32623605]; RUNX2 [PMID 32623605]; SLC2A4 [PMID 32623605]; SOX4 [PMID 32623605]; SREBF1 [PMID 30776459].
CEBPA controls expression of TFAP2A [PMID 32623605]; THEMIS2 [PMID 32623605]; UCP1 [PMID 32623605]; VDR [PMID 32623605]; WT1 [PMID 32623605].
CEBPA has its expression controlled by HECTD4 [PMID 35713687]; INS [PMID 22298784, 23152186, 25932594, 27003841, 28285642, 28437481 and 4 more]; NPM1 [PMID 25242579]; PPARA [PMID 16197558, 19710929]; PPARD [PMID 16197558]; RARRES2; TF [PMID 33476690]; TGFB1 [PMID 16380219, 30165855]; TNF [PMID 16380219].
CEBPA has its state changed by AGL [PMID 24376792, 24700805]; AHR [PMID 8738555, 24376792]; ALDH1A1 [PMID 16226872, 16325577, 16608438, 27793605]; ALDH1A2 [PMID 10862743, 12547725, 16166285, 16226872, 16325577, 16368932 and 6 more]; ALDH1A3 [PMID 16207763, 16226872, 16325577, 16608438, 16836633, 17473173 and 3 more]; CYP26A1 [PMID 16226872, 16325577, 16608438, 18059332]; CYP26B1 [PMID 16226872, 16325577, 16608438, 29379198]; DEK [PMID 24376792, 28558019]; ESR1 [PMID 24376792, 31520823]; FAM66C [PMID 24376792, 34418280]; FGF21 [PMID 15902306, 24376792]; G3BP1 [PMID 24376792, 35945655]; HCAR2 [PMID 16226872, 16325577, 16386710, 16608438]; HCAR3 [PMID 16226872, 16325577, 16386710, 16608438]; HMOX1 [PMID 16226872, 16325577, 16608438, 21660147]; HNF1B [PMID 24376792, 32623698]; IGF1 [PMID 24376792, 29330302]; INS [PMID 3511099, 7956951, 8725009, 8895337, 9589670, 11162573 and 20 more]; KCND2 [PMID 24376792, 34418280]; LPL [PMID 20628023, 24376792]; MIR23B [PMID 24376792, 34418280]; NAT2 [PMID 24376792]; NR0B2 [PMID 22062806, 24376792]; NR1I2 [PMID 24204015, 24376792, 26616219]; NUPR1 [PMID 16822955, 24376792].
CEBPA has its state changed by PKM [PMID 22574221, 24376792]; PON2 [PMID 16185677, 24376792]; PPARA [PMID 20404010, 24376792]; PPARG [PMID 16226872, 16325577, 16608438, 24376792, 32623698]; PTGDS [PMID 16226872, 16325577, 16386710, 16608438]; PTGS1 [PMID 16226872, 16325577, 16386710, 16608438]; PTK2 [PMID 16226872]; RBP4 [PMID 24376792, 31228551]; RDH10 [PMID 16226872, 16325577, 16608438, 16982809]; RETN [PMID 14671216, 24376792]; RNASEL [PMID 24376792, 24651439]; SDR16C5 [PMID 16226872, 16325577, 16608438, 27793605]; SGK2 [PMID 24204015, 24376792]; SLC2A1 [PMID 21265952, 23615963, 24376792]; SLC5A1 [PMID 23927891, 24376792]; TNF [PMID 7956951, 20943792, 24376792]; YWHAZ [PMID 24376792, 35945655].
CEBPA is affected by (+)-artemisinic acid [PMID 23063590]; 1-nitropyrene [PMID 29078374]; 17beta-estradiol [PMID 20106945, 26164745, 30165855]; 17beta-hydroxy-5alpha-androstan-3-one [PMID 12960001, 18801408]; 2,3,7,8-tetrachlorodibenzodioxine [PMID 14708085, 15034205, 16054899, 16615095, 17407152, 18336851 and 11 more]; 3,3',5-triiodo-L-thyronine [PMID 33476690]; 3-isobutyl-1-methyl-7H-xanthine [PMID 22298784, 23152186, 27003841, 28285642, 28437481, 28628672 and 4 more]; 3-methyladenine [PMID 29078374]; 4,4'-sulfonyldiphenol [PMID 27003841, 30951980, 30959087, 33865937, 35736896]; 5-aza-2'-deoxycytidine [PMID 17510391, 19194470]; 5-azacytidine [PMID 19194470, 27590069]; Arsenic [PMID 23108036, 32525701]; Arsenic Trioxide [PMID 15916724, 19662097, 20458559, 21257625]; Bismuth [PMID 34560244]; Bisphenol B [PMID 32387340]; Butylparaben [PMID 22956630, 27659731, 28527915]; CGP 52608 [PMID 28238834]; Clofop [PMID 16197558]; DDE [PMID 27589886]; Delta(9)-tetrahydrocannabinol [PMID 29691375, 30283037, 32272438]; GW 501516 [PMID 16197558]; Glucose [PMID 24376792]; Insulin [PMID 34575692]; L-ascorbic acid [PMID 25932594]; L-methionine [PMID 25712622].
CEBPA is affected by LY294002 [PMID 25712622]; N(alpha)-methyl-L-tryptophan [PMID 31054353]; N-Nitrosopyrrolidine [PMID 32234424]; N-acetyl-L-cysteine [PMID 35622622]; N-benzyloxycarbonyl-L-leucyl-L-leucyl-L-leucinal [PMID 19662097]; N-nitrosodiethylamine [PMID 19638242, 21527772]; Niacin [PMID 19131065]; Nicotinic acid [PMID 19131065]; Rosiglitazone [PMID 12021203, 18534569, 25932594, 29127035, 29787037, 30382123 and 3 more]; Rosmarinic Acid [PMID 33476690]; S-(1,2-dichlorovinyl)-L-cysteine [PMID 35811015]; SB 203580 [PMID 24376792]; Silver [PMID 26014281]; U0126 [PMID 24376792]; Vitamin D metabolite [PMID 33836827]; aflatoxin B1 [PMID 20106945, 27153756, 32234424]; alcohol [PMID 24025710]; all-trans-retinoic acid [PMID 16226872, 16325577, 16608438]; anthra[1,9-cd]pyrazol-6(2H)-one [PMID 24376792]; antimonite [PMID 32076005]; antimycin A [PMID 33512557]; arsenite(3-) [PMID 32076005]; avobenzone [PMID 31016361]; benzo[a]pyrene [PMID 15034205, 20106945, 21714911, 22228805, 22316170, 26238291 and 2 more]; benzo[a]pyrene diol epoxide I [PMID 19150397].
CEBPA is affected by berberine [PMID 26478571]; bis(2-ethylhexyl) phthalate [PMID 31163220]; bisphenol A [PMID 20019905, 24418828, 25143472, 25181051, 25748669, 26996129 and 19 more]; bisphenol F [PMID 33865937, 35736896]; bortezomib [PMID 19662097]; cadmium atom [PMID 29939372, 35301059]; cadmium dichloride [PMID 12160620]; calcium dichloride [PMID 17214633]; carbaryl [PMID 27829164]; choline [PMID 25712622]; cisplatin [PMID 27392435]; copper(II) sulfate [PMID 19549813]; cordycepin [PMID 34575692]; cortisol [PMID 30528684, 30776459, 32535229, 33476690]; cyclosporin A [PMID 20106945, 25562108, 27989131]; deoxynivalenol [PMID 28865950, 28935499]; dexamethasone [PMID 11225715, 12837037, 15965953, 22298784, 22956630, 23152186 and 11 more]; dibutylstannane [PMID 29787037]; doxorubicin [PMID 19662097]; efavirenz [PMID 21619898]; enzalutamide [PMID 30940724]; epoxomicin [PMID 19662097]; ethanol [PMID 16737972, 26188107, 32437893, 32535229, 35713687]; etoposide [PMID 19662097]; fulvestrant [PMID 31601247].
CEBPA is affected by glycerol 2-phosphate [PMID 25932594]; hesperetin [PMID 25345581]; hydrogen peroxide [PMID 23410634]; indometacin [PMID 28628672, 34575692]; lipopolysaccharide [PMID 25613284, 26582142, 35811015]; menadione [PMID 20044591, 23410634]; mifepristone [PMID 30528684]; nevirapine [PMID 21619898]; ochratoxin A [PMID 20590410]; orlistat [PMID 33476690]; perfluorooctane-1-sulfonic acid [PMID 26548598, 30738844]; perfluorooctanoic acid [PMID 27589886]; pirinixic acid [PMID 19710929]; platycodin D [PMID 21798269, 22872592, 26244589, 30599906]; pomalidomide [PMID 15292067]; quercetin [PMID 21632981]; raloxifene hydrochloride [PMID 15849065]; reactive oxygen species [PMID 25800948]; rottlerin [PMID 19662097]; silicon dioxide [PMID 23806026, 25351596, 25895662]; sodium arsenite [PMID 19822182, 21396911, 23152186, 23221991, 29301061, 32844245 and 2 more]; sodium chloride [PMID 23634900]; sunitinib [PMID 31533062]; taurine [PMID 29078374]; tert-butyl hydroperoxide [PMID 23410634].
CEBPA is affected by titanium dioxide [PMID 34973136]; tributylstannane [PMID 25932594, 28011154, 29787037]; triphenyl phosphate [PMID 28163246, 28437481, 28934090]; troglitazone [PMID 7956951, 8895337, 11225715, 12732648, 19022234, 19682441 and 2 more]; urethane [PMID 28818685]; valproic acid [PMID 19101580, 29154799, 29501571]; valsartan [PMID 22768174]; zearalenone [PMID 28865950]; zoledronic acid [PMID 20977926].
CEBPA is in a complex with ALB; EDN1; MIR223; PPARG; RB1; RORA.